A pathway in Homo sapiens.

Interactions (the order is not curated; it follows the arrows of the diagram):
1. Ca²⁺ [ER] -> Ca²⁺ [endothelial cell] (catalysed by ITPR1 [ER])
2. TJP1:LPP:ACTN1 complex -> VCL:LPP:ACTN1 complex
3. CREB1 [endothelial cell] -> CREB1 {P} [endothelial cell] (catalysed by (MAPK1 {P}, MAPK3 {P}))
4. CREB1 {P} [endothelial cell] -> CREB1 {P} [nucleus]
5. CREB1 {P} [nucleus] drives transcription or translation of JUN {P} [nucleus]
6. JUN {P} [nucleus] drives transcription or translation of LPP [nucleus]
7. LPP [nucleus] -> LPP [endothelial cell]
8. Ca²⁺ [endothelial cell] -> MYLK {P} [endothelial cell]
9. MYLK {P} [endothelial cell] -> MYL2 {P} [endothelial cell]
10. (MAPK1, MAPK3) -> (MAPK1 {P}, MAPK3 {P}) (catalysed by PLCG1 {P} [endothelial cell])
11. (MAPK1 {P}, MAPK3 {P}) -> MYLK {P} [endothelial cell]
12. PLCG1 [endothelial cell] -> PLCG1 {P} [endothelial cell] (catalysed by PRKCQ {P} [endothelial cell])
13. PTK2 [endothelial cell] -> PTK2 {P} [endothelial cell] (catalysed by ITGAV:ITGB3 complex)
14. PRKCQ [endothelial cell] -> PRKCQ {P} [endothelial cell] (catalysed by PTK2 {P} [endothelial cell])
15. Ca²⁺ -> Ca²⁺ [endothelial cell] (catalysed by Calcium channel)
16. MFAP5 binds ITGAV:ITGB3 complex

Also drawn, without a connecting line: PXN [endothelial cell]

Genes and proteins (18): ITPR1, TJP1, ITGAV, MYL2, PTK2, MAPK1, JUN, MYLK, MFAP5, VCL, ITGB3, LPP, ACTN1, CREB1, MAPK3, PXN, PLCG1, PRKCQ

Metabolites: Ca²⁺

Pathway name: MFAP5 effect on permeability and motility of endothelial cells via cytoskeleton rearrangement
Homo sapiens pathway, WikiPathways WP4560
Classified as: cancer pathway; endothelial cell; neoplastic cell; fibroblast; ovarian cancer

Proposed signaling pathways by which MFAP5 induces LPP expression and increases the permeability and motility of endothelial cells via cytoskeleton rearrangement.
The activation of the MFAP5-mediated signaling cascade in endothelial cells up-regulates LPP expression and subsequently promotes the motility of endothelial cells and the permeability of the endothelial cell monolayer. 

Adapted from supplemental figure 11 from Leung et al.

Diagram labels: Nucleus; Endothelial cell; Cancer-associated fibroblast; Ovarian cancer cell
References:
- Leung CS et al. (2018) Cancer-associated fibroblasts regulate endothelial adhesion protein LPP to promote ovarian cancer chemoresistance. J Clin Invest. PMID 29251630